MNXR179028: TRANS-RXNAVI-27596.ce.brachyexp.CPD0-1051_CPD0-1051

Reaction: PMF (MNXM01) [side 1] + octyl alpha-D-galactopyranoside (MNXM521805) [side 2] = PMF (MNXM01) [side 2] + octyl alpha-D-galactopyranoside (MNXM521805) [side 1]
Mass and charge balanced. Transport between compartments.

The same reaction in each source database:
- ModelSEED rxn29843 (TRANS-RXNAVI-27596.ce.brachyexp.CPD0-1051_CPD0-1051): H+ [inside] + Galp-alpha-octyl [outside] = H+ [outside] + Galp-alpha-octyl [inside]
